Disease: Baylisascariasis
KEGG disease H01137
Category: Parasitic infectious disease

Baylisascariasis is a parasitic infection caused by Baylisascaris procyonis, a large nematodes of the order Ascaridida. The full clinical spectrum of human baylisascariasis includes visceral larva migrans, neural larva migrans, and ocular larva migrans. Neural larva migrans can lead to severe neurologic disease such as eosinophilic meningoencephalitis in humans.

## Pathogens
- Baylisascaris procyonis

## Classification
- Human diseases in ICD-11 classification > 01 Certain infectious or parasitic diseases > Parasitic diseases > Helminthiases > Diseases due to nematodes > 1F6Y  Other specified diseases due to nematodes
- Genome-based classification of infectious diseases > Parasitic infections (animals) > Infections caused by nematodes

## Comment
- Definitive host: North American raccoon (Procyon lotor)

## Cross-references
- ICD-11: 1F6Y

## References
- Gavin PJ et al. Baylisascariasis. Clin Microbiol Rev 18:703-18 (2005) doi:10.1128/CMR.18.4.703-718.2005
- Wise ME et al. Severe and fatal central nervous system disease in humans caused by Baylisascaris procyonis, the common roundworm of raccoons: a review of current literature. Microbes Infect 7:317-23 (2005) doi:10.1016/j.micinf.2004.12.005
